ZNF445
Organism: Homo sapiens
Identifier: P59923
Protein name: Zinc finger protein 445

Regulation collected from pathway and interaction resources:
- FOXP3 (Forkhead box protein P3) regulates transcription of ZNF445 [HTRIdb; PMID 20554955]

Intercellular roles and location: intracellular